# Mizolastine H1-Antihistamine Blood Vessel Constriction Action Pathway (SMP0175038, PW176725)

Organism: Homo sapiens
Category: Metabolite Pathway / Drug Action

## Summary
Mizolastine is an H1-antihistamine. H1-antihistamines interfere with the agonist action of histamine at the H1 receptor and are administered to attenuate inflammatory process in order to treat conditions such as allergic rhinitis, allergic conjunctivitis, and urticaria. H1-antihistamines act on H1 receptors in T-cells to inhibit the immune response, in blood vessels to constrict dilated blood vessels, and in smooth muscles of lungs and intestines to relax those muscles. Allergies causes blood vessel dilation which causes swelling (edema) and fluid leakage. Mizolastine inhibits the H1 histamine receptor on blood vessel endothelial cells. This normally activates the Gq signalling cascade which activates phospholipase C which catalyzes the production of Inositol 1,4,5-trisphosphate (IP3) and Diacylglycerol (DAG). Because of the inhibition, IP3 doesn't activate the release of calcium from the sarcoplasmic reticulum, and DAG doesn't activate the release of calcium into the cytosol of the endothelial cell. This causes a low concentration of calcium in the cytosol, and it, therefore, cannot bind to calmodulin. Calcium bound calmodulin is required for the activation of the calmodulin-binding domain of nitric oxide synthase. The inhibition of nitric oxide synthesis prevents the activation of myosin light chain phosphatase. This causes an accumulation of myosin light chain-phosphate which causes the muscle to contract and the blood vessel to constrict, decreasing the swelling and fluid leakage from the blood vessels caused by allergens.

## Proteins
Protein kinase C alpha type (PRKCA, P17252); Histamine H1 receptor (HRH1, P35367); Nitric oxide synthase, endothelial (NOS3, P29474); Voltage-dependent P/Q-type calcium channel subunit alpha-1A (CACNA1A, O00555); Voltage-dependent L-type calcium channel subunit beta-1 (CACNB1, Q02641); Voltage-dependent calcium channel subunit alpha-2/delta-2 (CACNA2D2, Q9NY47); Inositol 1,4,5-trisphosphate receptor type 1 (ITPR1, Q14643); Myosin light chain 3 (MYL3, P08590); Calmodulin-1 (CALM1, P0DP23); Myosin light chain kinase, smooth muscle (MYLK, Q15746); Phospholipase; Calmodulin

## Genes in the diagram
GNAQ, PLCB1, PPP1CB

## Compounds and other labels in the diagram
Activation; Calcium; Citrulline; diacylglycerol; FAD; Flavin Mononucleotide; Histamine; Hydrogen Ion; Inhibition; Inositol 1,4,5-trisphosphate; L-Arginine; Magnesium; Manganese; Mizolastine; NADP; NADPH; Nitric oxide; Oxygen; Phosphatidylinositol 4,5-bisphosphate; Protein; Tetrahydrobiopterin; Water

## References
PMID 22035879, PMID 7913608, PMID 2174351, PMID 11752352, PMID 2890562, PMID 6701456, PMID 6387510, PMID 4074605, PMID 6449094, PMID 29126136, PMID 6385987, PMID 7925473, PMID 12508121, PMID 3417683, PMID 3357795, PMID 2789520, PMID 11118617